MNXR137039: spermidine/putrescine ABC transporter permease protein

Reaction: spermidine [side 1] + ADP [side 1] + phosphate [side 1] = ATP [side 1] + spermine [side 2]
Not balanced or not checked. Transport between compartments.
Compounds:
- spermidine (MNXM124; chebi:57834), C7H22N3, charge 3, SMILES [NH3+]CCCC[NH2+]CCC[NH3+]
- ADP (MNXM40333; chebi:456216), C10H12N5O10P2, charge -3, SMILES NC1=NC=NC2=C1N=CN2[C@@H]1O[C@H](COP(=O)([O-])OP(=O)([O-])[O-])[C@@H](O)[C@H]1O
- phosphate (MNXM9; chebi:43474), HO4P, charge -2, SMILES [H]OP(=O)([O-])[O-]
- ATP (MNXM3; chebi:30616), C10H12N5O13P3, charge -4, SMILES NC1=NC=NC2=C1N=CN2[C@@H]1O[C@H](COP(=O)([O-])OP(=O)([O-])OP(=O)([O-])[O-])[C@@H](O)[C@H]1O
- spermine (MNXM408; chebi:45725), C10H30N4, charge 4, SMILES [NH3+]CCC[NH2+]CCCC[NH2+]CCC[NH3+]

The same reaction in each source database:
- ModelSEED rxn12492 (spermidine/putrescine ABC transporter permease protein; rll_328): ATP [inside] + Spermine [outside] = ADP [inside] + Phosphate [inside] + Spermidine [inside]
